Category: Renal Tubular Dysgenesis With Choanal Atresia And Athelia
Organism: Homo sapiens
Source: DisGeNet, disease

Members (4):
- ACE, AGT, AGTR1, REN